4,5,6,7-tetrachlorophthalide
Mus musculus, Comparative Toxicogenomics Database, MeSH C531056

Interactions in context:
- 4,5,6,7-tetrachlorophthalide binds to and results in increased activity of NR1I2 protein (PMID 21115097)
